Pathway figure: Folecitin Isolated from Hypericum oblongifolium Exerts Neuroprotection against Lipopolysaccharide-Induced Neuronal Synapse and Memory Dysfunction via p-AKT/Nrf-2/HO-1 Signalling Pathway
Paper: Folecitin Isolated from Hypericum oblongifolium Exerts Neuroprotection against Lipopolysaccharide-Induced Neuronal Synapse and Memory Dysfunction via p-AKT/Nrf-2/HO-1 Signalling Pathway. Umar Farooq, et al. Evid Based Complement Alternat Med. 2022;2022:9419918. PMC8979689, F6
Text mining of the figure suggests these Homo sapiens genes: BAX, BACE1, SYP

Caption: Proposed mechanism of folecitin neuroprotection action against LPS-induced oxidative stress mediated memory impairment. Folecitin activated the p-Akt/HO-1/Nrf-2 signalling pathway, leading to a reduction in oxidative stress, neurodegeneration, and associated neuronal synapse and memory impairment.
